MNXR187657: 4alpha-formyl-5alpha-cholesta-8-en-3beta-ol 4-hydroxylase

Reaction: 4alpha-formyl-5alpha-cholest-8-en-3beta-ol + 2 FERROCYTOCHROME-B5 + O2 = 4alpha-carboxy-5alpha-cholest-8-ene-3beta-ol + 2 FERRICYTOCHROME-B5 + H2O
Not balanced or not checked.
Compounds:
- 4alpha-formyl-5alpha-cholest-8-en-3beta-ol (MNXM1103809; chebi:87054), C28H46O2, charge 0, SMILES CC(C)CCC[C@@H](C)[C@H]1CC[C@H]2C3=C(CC[C@]12C)[C@@]1(C)CC[C@H](O)[C@@H](C=O)[C@@H]1CC3
- FERROCYTOCHROME-B5 (MNXM726613; seedM:cpd27031), C34H30FeN4O4*, charge -2, SMILES [*][Fe-2]123N4C5=CC6=C(C=C)C(C)=C(C=C7C(C)=C(CCC(=O)[O-])C(=[N+]71)[CH+]C1=C(CCC(=O)[O-])C(C)=C(C=C4C(C=C)=C5C)N12)N63
- O2 (MNXM735438; chebi:15379), O2, charge 0, SMILES O=O
- 4alpha-carboxy-5alpha-cholest-8-ene-3beta-ol (MNXM726071; chebi:87055), C28H45O3, charge -1, SMILES CC(C)CCC[C@@H](C)[C@H]1CC[C@H]2C3=C(CC[C@]12C)[C@@]1(C)CC[C@H](O)[C@@H](C(=O)[O-])[C@@H]1CC3
- FERRICYTOCHROME-B5 (MNXM726595; seedM:cpd27029), C34H30FeN4O4*, charge -1, SMILES [*][Fe-]123N4C5=CC6=C(C=C)C(C)=C(C=C7C(C)=C(CCC(=O)[O-])C(=[N+]71)[CH+]C1=C(CCC(=O)[O-])C(C)=C(C=C4C(C=C)=C5C)N12)N63
- H2O (WATER; mnx:WATER), H2O, charge 0, SMILES [H]O[H]

The same reaction in each source database:
- ModelSEED rxn47822 (4alpha-formyl-5alpha-cholesta-8-en-3beta-ol 4-hydroxylase): O2 + H+ + 4alpha-formyl-5alpha-cholesta-8-en-3beta-ol + 2 FERROCYTOCHROME-B5 = H2O + 4alpha-carboxy-5alpha-cholesta-8-en-3beta-ol + 2 FERRICYTOCHROME-B5
